Organism: Arabidopsis thaliana
Source: AraCyc 15.0

Reaction steps:
1. violaxanthin => trans-neoxanthin (EC 5.3.99.9)
   enzyme: neoxanthin synthase non-catalytic putative component, encoded by ABA4 (AT1G67080.1); located in chloroplast membrane; evidence: author statement, experimental, PMID 17470058
2. trans-neoxanthin => 9'-cis-neoxanthin (EC 5.2.1)
   no enzyme is linked to this step in the database
3. 9'-cis-neoxanthin + oxygen => 2-cis,4-trans-xanthoxin + (3S,5R,6R)-3,5-dihydroxy-6,7-didehydro-5,6-dihydro-12'-apo-β-caroten-12'-al (EC 1.13.11.51)
   enzyme: 9-cis-epoxycarotenoid dioxygenase, encoded by NCED6 (AT3G24220.1), NCED2 (AT4G18350.1), NCED9 (AT1G78390.1), NCED3 (AT3G14440.1); evidence: experimental, PMID 11532178
   enzyme: 9-cis-epoxycarotenoid dioxygenase, encoded by AT1G30100.1, AT4G19170.1; evidence: computational
4. 2-cis,4-trans-xanthoxin + NAD+ => (+)-cis-abscisic aldehyde + NADH + H+ (EC 1.1.1.288)
   enzyme: xanthoxin dehydrogenase, encoded by AT3G51680.1, AT3G26770.1, AT3G42960.1, AT3G26760.1; evidence: computational
   enzyme: xanthoxin dehydrogenase, encoded by ABA2 (AT1G52340.1); Km 2-cis,4-trans-xanthoxin 19 µM; evidence: experimental, PMID 12172025, 9159947
5. (+)-cis-abscisic aldehyde + H2O + oxygen => H+ + 2-cis-abscisate + hydrogen peroxide (EC 1.2.3.14)
   enzyme: abscisic aldehyde oxidase, encoded by AAO3 (AT2G27150.1); Km (+)-cis-abscisic aldehyde 0.51 µM; evidence: experimental, PMID 10972874

Genes (13): ABA4, NCED6, NCED2, NCED5, NCED9, NCED3, NCED4, SDR2, AT3G26770, ABA2, ATA1, AT3G26760, AAO3

This is the pathway abscisic acid biosynthesis

Identifier: PWY-695
Synonyms: ABA synthesis
Pathway class: Abscisic Acid Biosynthesis
Linked pathways: 2-cis-abscisate -> phaseic acid biosynthesis -> abscisic acid glucose ester metabolism
Expected taxonomic range: Embryophyta
Evidence: experimental
References: PMID 15862093, 12692318

Summary:
Abscisic acid was initially thought to induce abscission of leaves. Now, however, abscission is known to be regulated by ethylene. Accumulation of ABA during seed development has been associated with maturation of the seed, development of desiccation tolerance and suppression of vivipary. Rapid increases of ABA has also been linked to water stress-induced closure of stomata. (Buchanan et al, Biochemistry and Molecular Biology of Plants) In plants, abscisic acid is synthesized from neoxanthin by the action of a dioxygenase. In certain bacteria, it is synthesized as a C15 terpenoid (sesquiterpene).
